Ortholog: homeobox protein MOX
KEGG ortholog K09322
Symbol: MEOX, MOX

[Diseases]
* Klippel-Feil syndrome (H00852)

[Functional classification]
* KEGG Orthology (KO) > Brite Hierarchies > Protein families: genetic information processing > Transcription factors
* Transcription factors > Eukaryotic type > Helix-turn-helix > Homeo domain ANTP: HOXL

[Genes in model organisms]
* Homo sapiens (human): MEOX1, MEOX2
* Mus musculus (house mouse): Meox1, Meox2
* Drosophila melanogaster (fruit fly): 3R:complement(<22586149..>22586625) btn
* Rattus norvegicus (rat): Meox2, Meox1
* Danio rerio (zebrafish): meox1, meox2a, meox2b

[References]
* Candia AF et al. Mox-1 and Mox-2 define a novel homeobox gene subfamily and are differentially expressed during early mesodermal patterning in mouse embryos. Development 116:1123-36 (1992) PMID:1363541
